Fish Oils (part 1 of 2)
Rattus norvegicus, Comparative Toxicogenomics Database, MeSH D005395

Fish Oils results in decreased expression of mRNA:
- Elovl5, Elovl6, Fads1, Fads2, Scd (PMID 15654130)
- Ogg1, Ptgs2, Rela (PMID 28659405)
- Irs1, Irs2 (PMID 33217375)
- Ppara, Scarb1 (PMID 29329427)
- Fasn (PMID 10787435)

Fish Oils results in increased expression of mRNA:
- Acaca, Hmgcr, Hmgcs1, Srebf2 (PMID 33217375)
- Cat, Mgmt, Sod1 (PMID 28659405)
- Cyp4a2 (PMID 10787435)
- Ucp2 (PMID 11341955)

Fish Oils results in decreased activity of protein:
- Elovl5, Elovl6 (PMID 15654130)

Fish Oils results in increased activity of protein:
- Alpi (PMID 15599000)

Fish Oils results in increased expression of protein:
- Lep (PMID 33217375)

Interactions in context:
- [Chitosan co-treated with Fish Oils] inhibits the reaction [Dietary Fats results in decreased expression of ABCA1 mRNA] (PMID 28987369)
- Fish Oils inhibits the reaction [Dietary Fats results in decreased expression of ABCA1 mRNA] (PMID 28987369)
- Ozone inhibits the reaction [Fish Oils results in increased expression of ACACA mRNA] (PMID 33217375)
- [Fish Oils co-treated with Ethanol] results in increased expression of ACLY mRNA (PMID 17347304)
- [Fish Oils co-treated with Ethanol] results in increased expression of ACOT1 mRNA (PMID 17347304)
- [Fish Oils co-treated with Ethanol] results in increased expression of ACOT2 mRNA (PMID 17347304)
- [Ethanol co-treated with Fish Oils] results in decreased expression of ACOX1 mRNA (PMID 15016835)
- Fish Oils inhibits the reaction [Carbon Tetrachloride results in increased expression of ACTA2 protein] (PMID 24144775)
- olmesartan inhibits the reaction [Fish Oils inhibits the reaction [Carbon Tetrachloride results in increased expression of ACTA2 protein]] (PMID 24144775)
- [Fish Oils co-treated with Ethanol] results in increased expression of AGTPBP1 mRNA (PMID 17347304)
- [Fish Oils co-treated with Ethanol] results in increased expression of AKR1C12 mRNA (PMID 17347304)
- [Fish Oils co-treated with Ethanol] results in increased expression of AKT1 mRNA (PMID 17347304)
- [Fish Oils co-treated with Ozone] results in decreased expression of AKT2 mRNA (PMID 33217375)
- [Fish Oils co-treated with Ethanol] results in increased expression of ALAS1 mRNA (PMID 17347304)
- Cycloheximide inhibits the reaction [Fish Oils results in increased activity of ALPI protein] (PMID 15599000)
- Dactinomycin inhibits the reaction [Fish Oils results in increased activity of ALPI protein] (PMID 15599000)
- [Chitosan co-treated with Fish Oils] inhibits the reaction [Dietary Fats results in decreased expression of AOX1 mRNA] (PMID 28987369)
- Fish Oils inhibits the reaction [Dietary Fats results in decreased expression of AOX1 mRNA] (PMID 28987369)
- [Fish Oils co-treated with Ethanol] results in increased expression of ASAH1 mRNA (PMID 17347304)
- [Fish Oils co-treated with Ethanol] results in increased expression of ASCL2 mRNA (PMID 17347304)
- [Fish Oils co-treated with Ethanol] results in increased expression of ATN1 mRNA (PMID 17347304)
- [Fish Oils co-treated with Ethanol] results in increased expression of C5H1ORF210 mRNA (PMID 17347304)
- [Fish Oils co-treated with Ethanol] results in increased expression of CA4 mRNA (PMID 17347304)
- [Fish Oils co-treated with Ethanol] results in increased expression of CACNA2D1 mRNA (PMID 17347304)
- [Fish Oils co-treated with Ethanol] results in increased expression of CADM1 mRNA (PMID 17347304)
- [Fish Oils co-treated with Ethanol] results in increased expression of CAND1 mRNA (PMID 17347304)
- Fish Oils inhibits the reaction [Formaldehyde results in increased expression of CASP3 mRNA] (PMID 39142364)
- [Fish Oils co-treated with Nitroprusside] results in increased activity of CAT protein (PMID 25964379)
- Fish Oils inhibits the reaction [Formaldehyde results in decreased activity of CAT protein] (PMID 39142364)
- [Polychlorinated Biphenyls co-treated with Dichlorodiphenyl Dichloroethylene co-treated with Dichlorodiphenyldichloroethane co-treated with DDT co-treated with Chlordan co-treated with nonachlor] inhibits the reaction [Fish Oils results in increased expression of CAT mRNA] (PMID 28659405)
- Fish Oils inhibits the reaction [Fructose results in increased expression of CCL2 protein] (PMID 15752949)
- [Fish Oils co-treated with Ozone] results in increased expression of CCR2 mRNA (PMID 33217375)
- [Fish Oils co-treated with Ethanol] results in increased expression of CD36 mRNA (PMID 17347304)
- [Fish Oils co-treated with Ethanol] results in increased expression of CD48 mRNA (PMID 17347304)
- [Fish Oils co-treated with Ethanol] results in increased expression of CDK11B mRNA (PMID 17347304)
- [Fish Oils co-treated with Ethanol] results in increased expression of CLEC4F mRNA (PMID 17347304)
- [Fish Oils co-treated with Ethanol] results in increased expression of COL1A2 mRNA (PMID 17347304)
- [Fish Oils co-treated with Ethanol] results in increased expression of CPA1 mRNA (PMID 17347304)
- [Fish Oils co-treated with Ethanol] results in increased expression of CPA2 mRNA (PMID 17347304)
- [Fish Oils co-treated with Ozone] results in increased expression of CRAT mRNA (PMID 33217375)
- Fish Oils results in increased expression of and results in increased secretion of CXCL1 protein (PMID 29329427)
- [Fish Oils co-treated with Ethanol] results in increased expression of CYP2C12 mRNA (PMID 17347304)
- [Fish Oils co-treated with Ethanol] results in increased expression of CYP51 mRNA (PMID 17347304)
- [Fish Oils co-treated with Ethanol] results in increased expression of CYP7A1 mRNA (PMID 17347304)
- Fish Oils inhibits the reaction [Dietary Fats results in increased expression of CYP7A1 mRNA] (PMID 28987369)
- Fish Oils promotes the reaction [Chitosan inhibits the reaction [Dietary Fats results in increased expression of CYP7A1 mRNA]] (PMID 28987369)
- [Fish Oils co-treated with Ethanol] results in increased expression of DDN mRNA (PMID 17347304)
- [Fish Oils co-treated with Ethanol] results in increased expression of DHCR7 mRNA (PMID 17347304)
- [Fish Oils co-treated with Ethanol] results in increased expression of DMBT1 mRNA (PMID 17347304)
- [Fish Oils co-treated with Ethanol] results in increased expression of ECH1 mRNA (PMID 17347304)
- [Fish Oils co-treated with Ethanol] results in increased expression of EHHADH mRNA (PMID 17347304)
- [Fish Oils co-treated with Ethanol] results in increased expression of EPHX2 mRNA (PMID 17347304)
- [Ethanol co-treated with Fish Oils] results in decreased expression of FABP1 mRNA (PMID 15016835)
- [Fish Oils co-treated with Ethanol] results in increased expression of FABP2 mRNA (PMID 17347304)
- [Fish Oils co-treated with Chitosan] inhibits the reaction [Dietary Fats results in increased expression of FABP4 mRNA] (PMID 28987369)
- Fish Oils inhibits the reaction [Dietary Fats results in increased expression of FABP4 mRNA] (PMID 28987369)
- [Fish Oils co-treated with Chitosan] inhibits the reaction [Dietary Fats results in increased expression of FASN mRNA] (PMID 28987369)
- [Fish Oils co-treated with Ethanol] results in increased expression of FASN mRNA (PMID 17347304)
- Fish Oils inhibits the reaction [Dietary Fats results in increased expression of FASN mRNA] (PMID 28987369)
- [Fish Oils co-treated with Ethanol] results in increased expression of FCGR3 mRNA (PMID 17347304)
- [Fish Oils co-treated with Ethanol] results in increased expression of FDPS mRNA (PMID 17347304)
- [Fish Oils co-treated with Ethanol] results in increased expression of FDX1 mRNA (PMID 17347304)
- Fish Oils inhibits the reaction [Ozone results in increased expression of FFAR4 mRNA] (PMID 29329427)
- [Fish Oils co-treated with Ethanol] results in increased expression of FLNC mRNA (PMID 17347304)
- [Fish Oils co-treated with Ethanol] results in increased expression of GBP2 mRNA (PMID 17347304)
- [Fish Oils co-treated with Ethanol] results in increased expression of GLRA2 mRNA (PMID 17347304)
- [Fish Oils co-treated with Ethanol] results in increased expression of GPD2 mRNA (PMID 17347304)
- Fish Oils inhibits the reaction [Nitroprusside results in increased activity of GPT protein] (PMID 25964379)
- [Fish Oils co-treated with Ethanol] results in increased expression of GPX2 mRNA (PMID 17347304)
- [Fish Oils co-treated with Ethanol] results in increased expression of GRB14 mRNA (PMID 17347304)
- [Fish Oils co-treated with Ethanol] results in increased expression of GTSE1 mRNA (PMID 17347304)
- [Fish Oils co-treated with Ethanol] results in increased expression of GUCY2G mRNA (PMID 17347304)
- [Fish Oils co-treated with Ethanol] results in increased expression of HAL mRNA (PMID 17347304)
- [Fish Oils co-treated with Chitosan] inhibits the reaction [Dietary Fats results in increased expression of HMGCR mRNA] (PMID 28987369)
- Fish Oils inhibits the reaction [Dietary Fats results in increased expression of HMGCR mRNA] (PMID 28987369)
- [Fish Oils co-treated with Ethanol] results in increased expression of HMGCS1 mRNA (PMID 17347304)
- Ozone inhibits the reaction [Fish Oils results in increased expression of HMGCS1 mRNA] (PMID 33217375)
- [Fish Oils co-treated with Ethanol] results in increased expression of HMOX2 mRNA (PMID 17347304)
- [Fish Oils co-treated with Ethanol] results in increased expression of HSD17B6 mRNA (PMID 17347304)
- [Fish Oils co-treated with Ethanol] results in increased expression of IDI1 mRNA (PMID 17347304)
- Fish Oils results in decreased expression of and results in decreased secretion of IFNG protein (PMID 29329427)
- [Fish Oils co-treated with Resveratrol] inhibits the reaction [Dietary Fats results in increased expression of IL1B protein] (PMID 23551926)
- Fish Oils inhibits the reaction [Dietary Fats results in increased expression of IL1B protein] (PMID 23551926)
- Fish Oils results in decreased expression of and results in decreased secretion of IL1B protein (PMID 29329427)
- [Fish Oils co-treated with Ethanol] results in increased expression of IL33 mRNA (PMID 17347304)
- Fish Oils promotes the reaction [Ozone results in increased expression of and results in increased secretion of IL6 protein] (PMID 29329427)
- [Fish Oils co-treated with Ethanol] results in increased expression of INSIG1 mRNA (PMID 17347304)
- [Fish Oils co-treated with Ethanol] results in increased expression of IRF7 mRNA (PMID 17347304)
- [Fish Oils co-treated with Ethanol] results in increased expression of KCNA3 mRNA (PMID 17347304)
- Fish Oils inhibits the reaction [Dietary Fats results in increased expression of KEAP1 protein] (PMID 23551926)
- [Fish Oils co-treated with Ethanol] results in increased expression of KIFC3 mRNA (PMID 17347304)
- [Fish Oils co-treated with Ethanol] results in increased expression of L3HYPDH mRNA (PMID 17347304)
- [Fish Oils co-treated with Ethanol] results in increased expression of LACTB2 mRNA (PMID 17347304)
- Fish Oils inhibits the reaction [Ozone results in increased expression of LDLR mRNA] (PMID 29329427)
- Ozone promotes the reaction [Fish Oils results in increased expression of LEP protein] (PMID 33217375)
- [Fish Oils co-treated with Ethanol] results in increased expression of LIPA mRNA (PMID 17347304)
- [Fish Oils co-treated with Ozone] results in increased expression of LIPE mRNA (PMID 33217375)
- [Fish Oils co-treated with Ethanol] results in increased expression of LOXL1 mRNA (PMID 17347304)
- [Fish Oils co-treated with Ethanol] results in increased expression of ME1 mRNA (PMID 17347304)
- [Fish Oils co-treated with Ethanol] results in increased expression of MFSD10 mRNA (PMID 17347304)
- [Fish Oils co-treated with Ethanol] results in increased expression of MFSD12 mRNA (PMID 17347304)
- [Fish Oils co-treated with Ethanol] results in increased expression of MIP mRNA (PMID 17347304)
- [Fish Oils co-treated with Ethanol] results in increased expression of MPDZ mRNA (PMID 17347304)
- Fish Oils inhibits the reaction [Carbon Tetrachloride results in increased activity of MPO protein] (PMID 24144775)
- olmesartan inhibits the reaction [Fish Oils inhibits the reaction [Carbon Tetrachloride results in increased activity of MPO protein]] (PMID 24144775)
- [Fish Oils co-treated with Ethanol] results in increased expression of MRLC2 mRNA (PMID 17347304)
- [Fish Oils co-treated with Ethanol] results in increased expression of MRPL45 mRNA (PMID 17347304)
- [Fish Oils co-treated with Ethanol] results in increased expression of MSMO1 mRNA (PMID 17347304)
- [Fish Oils co-treated with Ethanol] results in decreased expression of MT1A mRNA (PMID 17347304)
- [Fish Oils co-treated with Ethanol] results in increased expression of MTMR7 mRNA (PMID 17347304)
- [Fish Oils co-treated with Ethanol] results in increased expression of MYO5B mRNA (PMID 17347304)
- [Fish Oils co-treated with Ethanol] results in increased expression of NCL mRNA (PMID 17347304)
- [Fish Oils co-treated with Ethanol] results in increased expression of NDUFAB1 mRNA (PMID 17347304)
- [Fish Oils co-treated with Ethanol] results in increased expression of NEURL2 mRNA (PMID 17347304)
- [Fish Oils co-treated with Ethanol] results in increased expression of NFE2L2 mRNA (PMID 17347304)
- Fish Oils inhibits the reaction [Dietary Fats results in decreased expression of NFE2L2 protein] (PMID 23551926)
- Fish Oils inhibits the reaction [Fructose results in decreased expression of NOS3 mRNA] (PMID 15752949)
- Fish Oils inhibits the reaction [Fructose results in decreased expression of NOS3 protein] (PMID 15752949)
- [Chitosan co-treated with Fish Oils] inhibits the reaction [Dietary Fats results in increased expression of NR1H3 protein] (PMID 28987369)
- [Fish Oils co-treated with Ethanol] results in increased expression of OMA1 mRNA (PMID 17347304)
- [Fish Oils co-treated with Ethanol] results in increased expression of P2RY2 mRNA (PMID 17347304)
- Fish Oils inhibits the reaction [Carbon Tetrachloride results in increased expression of PDGFRB protein] (PMID 24144775)
- olmesartan inhibits the reaction [Fish Oils inhibits the reaction [Carbon Tetrachloride results in increased expression of PDGFRB protein]] (PMID 24144775)
- [Fish Oils co-treated with Ozone] results in increased expression of PDK4 mRNA (PMID 33217375)
- [Fish Oils co-treated with Ethanol] results in increased expression of PDP2 mRNA (PMID 17347304)
- [Fish Oils co-treated with Ethanol] results in increased expression of PDZD11 mRNA (PMID 17347304)
- [Fish Oils co-treated with Ethanol] results in increased expression of PEX11A mRNA (PMID 17347304)
- [Fish Oils co-treated with Ethanol] results in increased expression of PLAAT3 mRNA (PMID 17347304)
- [Fish Oils co-treated with Ethanol] results in increased expression of PNCK mRNA (PMID 17347304)
- [Fish Oils co-treated with Ethanol] results in increased expression of PNRC1 mRNA (PMID 17347304)
- [Chitosan co-treated with Fish Oils] inhibits the reaction [Dietary Fats results in decreased expression of PPARA protein] (PMID 28987369)
- Fish Oils inhibits the reaction [Ozone results in increased expression of PPARG mRNA] (PMID 29329427)
- [Fish Oils co-treated with Ethanol] results in increased expression of PRIM1 mRNA (PMID 17347304)
- [Fish Oils co-treated with Ethanol] results in increased expression of PRLR mRNA (PMID 17347304)
- [Fish Oils co-treated with Ethanol] results in increased expression of PRSS8 mRNA (PMID 17347304)
- [Fish Oils co-treated with Ethanol] results in increased expression of PSMC4 mRNA (PMID 17347304)
- Clofibrate inhibits the reaction [[Ethanol co-treated with Fish Oils] results in increased expression of PTGS2 protein] (PMID 15016835)
